iECDH10B_1368: Lysine Metabolism
Organism: Escherichia coli str. K-12 substr. DH10B
3 reactions and 3 genes.

- 2 H2O + NAD+ + Piperideine => 5-Aminopentanoate + H+ + NADH in the cytosol. Piperideine dehydrogenase (EC 1.5.1), encoded by garR.
- H2O + NAD+ + 5-Oxopentanoate <=> Glutarate + 2 H+ + NADH in the cytosol. Glutarate-semialdehyde:NAD+ oxidoreductase (EC 1.2.1.20), encoded by gabD.
- ATP + CoA + Glutarate => ADP + Glutaryl-CoA mitochondria + Phosphate in the cytosol. Glutaryl-CoA synthetase (EC 6.2.1.6), encoded by sucD.